Organism: Acinetobacter baylyi (strain ATCC 33305 / BD413 / ADP1)

Member: Fructose-1,6-bisphosphatase class 1, gene fbp (ACIAD2625), UniProt Q6F982, EC 3.1.3.11
  beta-D-fructose 1,6-bisphosphate + H2O = beta-D-fructose 6-phosphate + phosphate [RHEA:11064]
  Cofactors: Mg(2+)
  Location: Cytoplasm
  Evidence for the pathway: by sequence model
Member: Phosphoenolpyruvate carboxykinase [GTP], gene pckG (ACIAD2842), UniProt Q6F8P2, EC 4.1.1.32
  oxaloacetate + GTP = phosphoenolpyruvate + GDP + CO2 [RHEA:10388]
  Cofactors: Mn(2+)
  Location: Cytoplasm
  Evidence for the pathway: by sequence model
Member: Glucose-6-phosphate isomerase, gene pgi (ACIAD0101), UniProt Q59088, EC 5.3.1.9
  alpha-D-glucose 6-phosphate = beta-D-fructose 6-phosphate [RHEA:11816]
  Location: Cytoplasm
  Evidence for the pathway: by sequence model
Member: Triosephosphate isomerase, gene tpiA (ACIAD0363), UniProt Q6FF44, EC 5.3.1.1
  D-glyceraldehyde 3-phosphate = dihydroxyacetone phosphate [RHEA:18585]
  Location: Cytoplasm
  Function: Involved in the gluconeogenesis. Catalyzes stereospecifically the conversion of dihydroxyacetone phosphate (DHAP) to D-glyceraldehyde-3-phosphate (G3P).
  Evidence for the pathway: by sequence model

Pathway: gluconeogenesis (carbohydrate biosynthesis) in Acinetobacter baylyi (strain ATCC 33305 / BD413 / ADP1).
